Pathway figure: The mechanism by which microglial feimin deletion triggers microglial reactivity in the lipotoxicity model
Paper: Microglial Feimin Alleviates Cognitive Impairment in High‐Fat Diet‐Fed Mice. Ran Gao, et al. Adv Sci (Weinh). 2025 Dec;12(48). PMC12752604, F8
Automatic matches of the figure's words to Mus musculus gene names (unchecked): Il1, Mtor, mic

Caption: Schematic of the mechanism by which microglial feimin deletion triggers microglial reactivity in the lipotoxicity model. A) In the control group of the in vitro model, PA stimulation led to increased lipid droplet (LD) accumulation in BV2 cells, triggering the upregulation of inflammatory factors IL‐1β and IL‐6, which in turn induced neuronal damage. Similarly, in the feiminfl/fl group of the in vivo model, high‐fat diet (HFD) exposure resulted in LD accumulation in the hippocampus, elevated IL‐1β and IL‐6 levels, increased neuronal apoptosis, and impaired cognitive function in mice. B) In both in vitro and in vivo models with microglial feimin knockout under HFD conditions, these effects were further exacerbated and acted through the PI3K‐AKT‐mTOR pathway, ultimately leading to severe cognitive impairment in mice
